Metabolic Signature of Autoreactive T cells in Rheumatoid Arthritis
Metabolic Control of Autoimmunity and Tissue Inflammation in Rheumatoid Arthritis. Jingtao Qiu, et al. Front Immunol. 2021;12:652771. PMC8050350, F5

The Metabolic Signature of Autoreactive T cells in Rheumatoid Arthritis. Schematic diagram of metabolic pathways in health and RA T cells. Healthy T cell: Low-proliferating healthy T cells (naïve, memory) rely on mitochondrial energy production. When differentiating into highly replicating effector T cells, bioenergetic and biosynthetic needs are fulfilled by engaging glycolysis. RA T cells: Biased toward biomass generation, RA T cells shunt glucose into the pentose phosphate pathway and produce NADPH. Mitochondria with unrepaired mtDNA utilize relatively low amounts of oxygen and produce low concentrations of ROS. Mitochondrial succinate production is suppressed due to low activity of Succinate-CoA ligase and a-ketoglutarate is converted into citrate. Exported citrate supplies cytoplasmic acetyl-CoA pools and promotes lipogenesis. Surplus lipids sustain the generation of invasive membrane ruffles and of cellular uropods. With low ATP production, RA T cells require external energy sources, such as glutamine and lactate to meet basic bioenergetic needs. By diverting energy away from ATP production toward assembly of biosynthetic precursor molecules, RA T nourish the emergence and the survival of replicating effector T cells that are tissue-invasive and pro-inflammatory. α-KG, α-ketoglutarate; mtDNA, mitochondrial DNA.

Candidate Homo sapiens genes, from OCR of the figure and alias matching: PFKFB3, G6PD, SUCLG2, SLC5A12
